Organism: Vibrio vulnificus CMCP6
Source: RegPrecise 3
Regulator type: RNA regulatory element
Size: 2 genes in 2 operons
Method: comparative genomics reconstruction; positions are relative to the first gene's start codon

Regulated operons:
- tfoX. Element: GTCACGCACAGGGCA... at -205 (score 67.8). Genes: tfoX (VV1_2136): Positive regulator of competence TfoX.
- cbp. Element: CATCACACATAGGCA... at -231 (score 63.3). Genes: cbp (VV20044): Chitin binding protein.

Regulon: GEMM_RNA_motif regulon
Biological process: Second messenger response
Effector: Cyclic diguanylate
Regulator family: RF01051
Regulog: GEMM_RNA_motif - Vibrionales
